Camk2a: innate immunity interactions
Curated in InnateDB. Organism: Mus musculus.

Camk2a interacts with Irf3 (physical association). pull down, macrophage, ascites, PMID 18818394; coimmunoprecipitation, macrophage, ascites, PMID 18818394
Map3k7 interacts with Camk2a (physical association). pull down, macrophage, ascites, PMID 18818394; coimmunoprecipitation, macrophage, ascites, PMID 18818394
NR1H2 interacts with Camk2a (physical association). anti tag coimmunoprecipitation, macrophage, ascites, PMID 21331046
Phosphorylation of Tiam1 by Camk2a (phosphorylation reaction; Camk2a as enzyme, Tiam1 as enzyme target). protein kinase assay, PMID 10212259
Phosphorylation of Irf3 by Camk2a (phosphorylation reaction; Camk2a as enzyme, Irf3 as enzyme target). in-gel kinase assay, PMID 18818394
Phosphorylation of MAP3K7 by Camk2a (phosphorylation reaction; Camk2a as enzyme, MAP3K7 as enzyme target). in-gel kinase assay, PMID 18818394
Stat4 interacts with Camk2a (transcriptional regulation; Camk2a dna). chromatin immunoprecipitation array, CD4-positive helper T cell, PMID 19710469